Pathway: GMP biosynthesis
Organism: Mycobacterium marinum (strain ATCC BAA-535 / M)

Class: Purine metabolism

Sub-pathway: GMP from XMP (L-Gln route)
Step 1 of 1: GMP synthase [glutamine-hydrolyzing], gene guaA (MMAR_1148), UniProt B2HDP0, EC 6.3.5.2
  XMP + L-glutamine + ATP + H2O = GMP + L-glutamate + AMP + diphosphate + 2 H(+) [RHEA:11680]
  Evidence for the pathway: by sequence model
